Relations of Homo sapiens RETN in Comparative Toxicogenomics Database, through Pathway Commons
This database curates links between chemicals and genes. Its gene-to-gene pairs are inferred by rule, often only because both genes are linked to the same chemical, so the cited papers may not show a direct effect.

RETN catalyses a step that precedes the step catalysed by GSR [PMID 1901343, 14671216]; LDHB [PMID 14671216, 23437403]; NNT [PMID 14671216, 23504317]; NR1I3 [PMID 14671216, 32428594]; PC [PMID 14671216, 23504317]; SOD1 [PMID 14671216, 29419416].
RETN changes the state of ADIPOQ [PMID 14671216, 24802182]; AGER [PMID 14671216, 19833897]; ALB [PMID 14671216, 16313995]; APOB [PMID 14671216, 19489629]; APOE [PMID 14671216, 24802182]; AZGP1 [PMID 14671216, 24802182]; BID [PMID 12388107, 14671216, 19587355]; C1R [PMID 14671216, 24802182]; C1S [PMID 14671216, 24802182]; CALU [PMID 14671216, 24802182]; CASP1 [PMID 14671216, 27783111, 35607288, 35961541]; CASP3 [PMID 14671216, 17309078, 18004065, 22524206, 23453443, 24349266 and 8 more]; CASP9 [PMID 14671216, 30431688]; CCL2 [PMID 14671216, 16600694, 17665966, 19158351, 22036992, 23329836 and 1 more]; CEACAM1 [PMID 14671216, 19924377]; CEBPA [PMID 14671216, 24376792]; CEBPB [PMID 14671216, 24376792]; CEBPD [PMID 14671216, 24376792]; CFL1 [PMID 14671216, 24802182]; CHD2 [PMID 14671216, 29042441]; COL1A1 [PMID 14671216, 24802182]; COL1A2 [PMID 14671216, 24802182]; COL3A1 [PMID 14671216, 24802182]; COL4A2 [PMID 14671216, 24802182]; COL5A1 [PMID 14671216, 24802182].
RETN changes the state of COL6A1 [PMID 14671216, 24802182]; COL6A2 [PMID 14671216, 24802182]; CTSL [PMID 14671216, 24802182]; CXCL5 [PMID 14671216, 32613381]; CXCL8 [PMID 14671216, 17665966, 21682256, 35264022]; DAXX [PMID 14505347, 14671216]; EDN1 [PMID 14671216, 24376792]; ENO1 [PMID 14671216, 24802182]; ENO2 [PMID 14671216, 24802182]; EP300 [PMID 14671216, 25192544]; ERBB2 [PMID 14671216, 18655187]; FN1 [PMID 14671216, 16320596, 21829520, 24802182]; GCG [PMID 838844, 14671216]; GH1 [PMID 838844, 14671216]; GHRL [PMID 14671216, 28834253]; GPT [PMID 14671216, 37586544]; GSDMD [PMID 14671216, 35607288]; GSN [PMID 14671216, 24802182]; HBB [PMID 14671216, 25679220, 28911973]; HIBCH [PMID 14671216, 24802182]; HIF1A [PMID 14671216, 25192544]; HMGB1 [PMID 14671216, 19833897]; HNF4A [PMID 14671216, 17992261]; HP [PMID 14671216, 24802182]; HSP90AA1 [PMID 14671216, 18655187].
RETN changes the state of HSP90B1 [PMID 14671216, 24802182]; HSPB1 [PMID 14671216, 24802182]; ICAM1 [PMID 14671216, 15304054]; IL18 [PMID 14671216, 34212273, 35607288]; IL1B [PMID 14671216, 19861503, 26341651, 30031708, 30802477, 31838053 and 4 more]; IL6 [PMID 14671216, 14766238, 15304054, 15528032, 17665966, 21682256 and 9 more]; INS [PMID 838844, 9032110, 10430617, 10967106, 14671216, 15153144 and 23 more]; IRS1 [PMID 10430617, 14671216]; JUN [PMID 14671216, 19833897, 28478229]; KCNMA1 [PMID 14671216, 21413024]; KCNMB1 [PMID 14671216, 21413024]; MAFA [PMID 14671216]; MAP3K5 [PMID 14505347, 14671216]; MMP1 [PMID 14671216]; MMP2 [PMID 14671216, 26179980]; MMP9 [PMID 14671216, 28478229]; MTOR [PMID 14671216]; NAMPT [PMID 14671216, 23536823]; NCOR1 [PMID 14671216, 33930463]; NR2F1 [PMID 14671216, 17992261]; PAIP2 [PMID 12820898, 14671216]; PARP1 [PMID 14671216, 17309078, 28478229]; PEBP1 [PMID 14671216, 24802182]; PIK3R1 [PMID 10430617, 14671216]; PKM [PMID 14671216, 23086999].
RETN changes the state of PPARGC1A [PMID 14671216, 35445903]; PSMB5 [PMID 14671216, 24802182]; PTGDS [PMID 14671216, 24802182]; PTK2 [PMID 14671216, 17065336, 17309078, 18973755, 19767878, 19892008 and 9 more]; RELA [PMID 14671216, 19833897, 28478229, 33930463]; S100A12 [PMID 14671216, 19833897]; S100A8 [PMID 14671216, 19833897]; S100A9 [PMID 14671216, 24802182]; SELE [PMID 14671216, 15304054]; SERPINE1 [PMID 14671216, 16320596]; SERPINF1 [PMID 14671216, 24802182]; SHBG [PMID 14671216, 17992261]; SIRT1 [PMID 14671216, 24451382]; SLC2A5 [PMID 12820898, 14671216]; SOD1 [PMID 12626432, 14671216]; SOD2 [PMID 14671216, 17309078, 24802182]; SRI [PMID 14671216, 33930463]; TAGLN [PMID 14671216, 24802182]; TAS1R1 [PMID 14671216, 33992720]; TAS1R2 [PMID 14671216, 33992720]; TAS1R3 [PMID 14671216, 33992720]; TCF19 [PMID 14671216, 29042441]; TGFB1 [PMID 14671216, 17199790]; TIMP1 [PMID 14671216, 24802182]; TNF [PMID 11726202, 14671216, 26341651, 30031708, 30802477, 31838053 and 4 more].
RETN changes the state of TNFRSF11B [PMID 14671216, 19924377]; TXN [PMID 14671216, 24802182]; UCHL3 [PMID 14671216, 24802182]; VCAM1 [PMID 14671216, 15304054]; VEGFA [PMID 12147617, 14671216]; VIM [PMID 14671216, 24802182]; XBP1 [PMID 14671216, 31022492]; XRCC5 [PMID 14671216, 22926048]; XRCC6 [PMID 14671216, 22926048]; YY1 [PMID 14671216, 35445903].
RETN has its expression controlled by CRP; FASN; TRIB3 [PMID 32929351].
RETN has its state changed by CRP; INS; MVK [PMID 18023360, 24073415].
RETN is affected by 2-trans,6-trans,10-trans-geranylgeranyl diphosphate [PMID 18023360]; 3-isobutyl-1-methyl-7H-xanthine [PMID 22645054]; Aloe emodin [PMID 22645054]; Arsenic Trioxide [PMID 32929351]; Eicosapentaenoic Acid [PMID 15949695]; FREE Fe [PMID 20368581]; Iron [PMID 20368581]; Niacin [PMID 16979396]; Nicotinic acid [PMID 16979396]; Rosiglitazone [PMID 14671216, 17148569, 23563205]; aflatoxin B1 [PMID 30157460]; all-trans-retinoic acid [PMID 17218384, 32929351, 33167477]; amlodipine [PMID 18199500]; arachidonic acid [PMID 15949695]; benzo[a]pyrene [PMID 27901495, 30157460]; bisphenol A [PMID 27187765, 32156529]; fenofibrate [PMID 32929351]; hesperetin [PMID 25345581]; lipopolysaccharide [PMID 20699433]; mevalonic acid [PMID 18023360]; perfluorodecanoic acid [PMID 32916415]; perfluorononanoic acid [PMID 32916415]; perfluorooctanoic acid [PMID 32916415]; perfluoroundecanoic acid [PMID 32916415]; protein kinase inhibitor [PMID 26670611].
RETN is affected by simvastatin [PMID 18023360]; sulforaphane [PMID 26833863, 30529165].